# Glycolyl-[acp]
KEGG compound C23052

Reactions:
  D-Xylulose 5-phosphate + Acyl-carrier protein + Enzyme N6-(lipoyl)lysine <=> D-Glyceraldehyde 3-phosphate + Glycolyl-[acp] + [Protein]-N6-[(R)-dihydrolipoyl]-L-lysine (R13512, EC 2.3.1.330)
  [Lipoyl-carrier protein]-N6-[glycolyl-(R)-dihydrolipoyl]-L-lysine + Acyl-carrier protein <=> Glycolyl-[acp] + [Protein]-N6-[(R)-dihydrolipoyl]-L-lysine (R13514, EC 2.3.1.330)
